# Chondroitin sulfate glucuronyltransferase (gene CHPF2, UniProt Q9P2E5, HMDBP02961, locus 7q36.1); also called CSGlcA-T, ChPF-2, ChSy-3, Chondroitin glucuronyltransferase, Chondroitin polymerizing factor 2, Chondroitin synthase 3, N-acetylgalactosaminyl-proteoglycan 3-beta-glucuronosyltransferase

Organism: Homo sapiens
Type: enzyme
Location: Golgi apparatus; Golgi stack membrane; Single-pass type II membrane protein (Probable)
General function: Involved in transferase activity, transferring hexosyl groups
Specific function: Transfers glucuronic acid (GlcUA) from UDP-GlcUA to N-acetylgalactosamine residues on the non-reducing end of the elongating chondroitin polymer. Has no N-acetylgalactosaminyltransferase activity.
Domains: CHGN (PF05679)

## Reactions
Uridine diphosphate glucuronic acid + N-acetyl-beta-D-galactosaminyl-(1->4)-beta-D-glucuronosyl-proteoglycan = Uridine 5'-diphosphate + beta-D-glucuronosyl-(1->3)-N-acetyl-beta-D-galactosaminyl-(1->4)-beta-D-glucuronosyl-proteoglycan (experimental data)
UDP-D-glucuronate+ = UDP+ (experimental data; R05931)
UDP-D-glucuronate+ = UDP+ (experimental data; R05933)
Uridine diphosphate glucuronic acid + N-Acetyl-beta-D-galactosaminyl-(1->4)-beta-D-glucuronosylproteoglycan = Uridine 5'-diphosphate + beta-D-Glucuronosyl-(1->3)-N-acetyl-beta-D-galactosaminyl-(1->4)-beta-D-glucuronosylproteoglycan (experimental data; R07336)

## Associated metabolites
Uridine 5'-diphosphate; Uridine diphosphate glucuronic acid

## Pathways
Glycosaminoglycan biosynthesis - chondroitin sulfate / dermatan sulfate (map00532)

## Gene Ontology
Biological process: chondroitin sulfate biosynthetic process; carbohydrate metabolic process
Cellular component: Golgi cisterna membrane; Golgi membrane; integral to membrane
Component: cell part; membrane; golgi cisterna membrane; organelle membrane; golgi membrane
Function: transferase activity; transferase activity, transferring glycosyl groups; transferase activity, transferring hexosyl groups; catalytic activity
Molecular function: N-acetylgalactosaminyl-proteoglycan 3-beta-glucuronosyltransferase activity

## References
PMID 15489334, PMID 12975309, PMID 10718198, PMID 18316376, PMID 12145278